# peptidoglycan recognition protein LC
KEGG ortholog K24075
Symbol: PGRP-LC

Pathways:
  Toll and Imd signaling pathway (map04624)

Genes in model organisms:
  Drosophila melanogaster (fruit fly): PGRP-LC

Cross-references:
  GO: 0042834

References:
  Choe KM et al. Requirement for a peptidoglycan recognition protein (PGRP) in Relish activation and antibacterial immune responses in Drosophila. Science 296:359-62 (2002) PMID:11872802
